Possible Homo sapiens genes, matched automatically to the figure's text: PLAU, PRAP1, SERPINE2, SCN9A, PLAUR, NFKB1, AKT1, AKT2, AKT3, RELA, SYT1, GORASP1, WNK1, CD40, ARHGEF7, ASCC1, H3P40, XIAP

Caption: PN1 expression mediates apoptosis via regulation of XIAP. PN1 can affect this regulation through down-regulation of the NF-κB pathway activator p65, impeding XIAP transcription. Alternately, PN1 activity can reduce the stability of XIAP by preventing a stabilizing phosphorylation at serine-87, mediated by the AKT pathway. The dual regulation of XIAP is facilitated through inhibition of uPA and altered signalling through uPAR.
Paper: Protease nexin 1 induces apoptosis of prostate tumor cells through inhibition of X-chromosome-linked inhibitor of apoptosis protein. Chad M. McKee, et al. Oncotarget. 2015 Feb;6(6):3784-3796. PMC4414153, F7
Pathway figure: Protease nexin 1 induces apoptosis of prostate tumor cells through inhibition of X-chromosome-linked inhibitor of apoptosis protein
